Predicted human protein complexes, hu.MAP 2.0, confidence level 4 of 5 (1 is the highest)

Complex 04439: VEGFA, FLT1
Complex 04445: CDR2L, LAGE3, NFYB, RPSA, RPSAP58
Complex 04447: SERPINB4, SERPINB3, CLEC2L, LGALS1, ABCE1
Complex 04448: CENPE, BFSP2, NEK2
Complex 04449: RNASET2, MAN2B1
Complex 04452: CSN2, C9orf106
Complex 04453: GOLGA1, POLB, PNKP, TDP1, APTX
Complex 04456: C1QBP, LBR
Complex 04459: PSMC3IP, MTERF4, MND1
Complex 04463: GNB5, RGS6
Complex 04469: GPSM1, NDRG2, UGP2
Complex 04470: UTF1, TSKS
Complex 04473: SHARPIN, LRSAM1, LIPN, LIPF
Complex 04474: DNAJC12, ANTXR1, TPH1
Complex 04478: HSD17B10, PGM2L1, ACSL5, CUTA, UPP1, HADH
Complex 04486: AKAP17A, ACTN3
Complex 04488: LRRFIP1, TCEAL2, TMOD1, FLII
Complex 04490: SPMIP4, AIFM3
Complex 04499: NRAS, RIN1, HRAS, KRAS, ABL1
Complex 04506: CCDC198, RNF217, RAB23, GC, POTEKP
Complex 04507: WDR77, RIOK1, PRMT5
Complex 04519: HERPUD1, CAPN15
Complex 04521: ZNF598, GALNT4, POC1B
Complex 04524: RPL9;RPL9P7;RPL9P8;RPL9P9, LMNB2, RRP7A, CGNL1, NOL6, CGN
Complex 04528: CHMP4B, CHMP4A, CHMP1A, CHMP5, STMN4
Complex 04529: SMNDC1, XRCC6, XRCC4, XRCC5, DENR, WRN
Complex 04537: KLHDC10, ZNF225, IKZF5, IKZF2, IKZF3, IKZF4, IKZF1
Complex 04539: DNAJC17, PTH1R
Complex 04542: GADD45GIP1, SLC25A10, MRPS18A, MRPL19, MRPL57, MRPL20, MRPL27, MRPL48, MRPL51, MRPL28, MRPL34, MRPL17, MRPL38, MRPL44, MRPL23, MRPL16, MRPL50, MRPL42, MRPL55, MRPL11, MRPL12, MRPL22, MRPL47, MRPL39, MRPL30, MRPL33, MRPL10, MRPL41, MRPL18, MRPL32, MRPL21, MRPL24, MRPL15, MRPL37, MRPL13, MRPL14, MRPL43, MRPL52, MRPL49, MRPL53, MRPL35, MALSU1, MRPL40, MRPS30, MRPL58, MTERF3, MRPL46, MRPL2, MRPL1, MRPL9, MRPL4, MRPL3, NGRN, MRPL45
Complex 04543: NDUFB11, NDUFB6, NDUFB5, NDUFB3
Complex 04550: HSD17B10, ECHS1, ACSL5, CUTA, UPP1, HADH
Complex 04554: ZNF169, ZNF45
Complex 04555: TXNDC11, EDEM2, UHMK1
Complex 04558: STXBP5L, STXBP2, STX19, VAMP3
Complex 04561: TRIM25, TTC5
Complex 04565: YARS1, PARP1, APEX1
Complex 04566: COL8A2, COL5A1, COL2A1, MUTYH, PTPN2
Complex 04567: ANKRD54, BTK
Complex 04569: PFKP, UGP2, PFKM, PFKL
Complex 04578: ALDH9A1, CCDC25, GSK3A, EFHD2, FRAT1